Category: Golgi apparatus
Organism: Homo sapiens
Source: HPA subcellular, main location

Members (536):
1. ABCB6, ACAP1, ACBD3, ACCS, ACHE, ACSL4, ADAMTSL5, ADAT2, ADCY6, ADGRF3, AFP, AGPAT4, AHSG, AIG1, AKAP5, AKAP9, ALG2, ANGPTL2, ANGPTL8, ANKRD26, ANKRD40, ANO9, AP1AR, AP1B1, AP3B2, APBA1, APBA2, APOH, APOM, APP, ARFGAP2, ARFGEF1, ARFGEF2, ARFRP1, ARHGAP32, ARL1, ARR3, ARSA, ARSB, ARSI, ARSL, ASIC4, ASTN1, ATP2C1, ATP7A, ATP7B, B3GALNT2, B3GNT7, B3GNT9, B4GALNT3
2. B4GALT1, B4GALT3, B4GALT4, BET1L, BGN, BLOC1S3, BLZF1, BPNT2, BROX, BRSK2, BSDC1, C19orf18, C1QTNF3, C2orf80, C4BPB, C4orf33, C5AR1, C9orf85, CALHM5, CALML4, CANT1, CASP10, CAV1, CCDC126, CCDC170, CCDC186, CCDC68, CCL15, CCL2, CCN2, CCNI, CCPG1, CD1E, CD300C, CD36, CD37, CD74, CD99, CDH9, CDHR1, CERT1, CES2, CFAP20DC, CGREF1, CHI3L1, CHRM4, CHST11, CHST12, CHST13, CHST14
3. CHST2, CIMIP5, CLASP2, CLEC2D, COG2, COG4, COG5, COG7, COG8, COL16A1, COL18A1, COL8A2, COMP, COMTD1, COPE, COPG1, CORO6, CPA2, CPA3, CPNE6, CSF2RB, CXCL8, CYB5R2, CYP2D6, CYP2U1, DCC, DENND11, DEPDC1B, DKK2, DLK1, DNM3, DPH5, DSCAM, DTNB, DYM, EBAG9, EDN1, EFHD1, EMILIN3, ENPP6, ENTPD6, EPHA5, ERAP2, ERICH5, ERMAP, ESD, EVI5, EXT2, F5, FAM149A
4. FAM174A, FAM199X, FAM20B, FAM20C, FAM219A, FAM222A, FAM228B, FAM241A, FAM3C, FAM8A1, FAR2, FBN1, FBXL8, FBXW4, FKBP10, FKBP1A, FKBP1C, FKBP9, FLOT1, FPR1, FRMD3, FRMD4A, FURIN, FUT6, FUT7, FUT8, GAK, GAL, GALNT14, GALNT15, GALNT18, GALNT2, GALNT3, GALNT4, GALNT7, GALNT8, GBF1, GBP4, GCC1, GCC2, GCGR, GCNT2, GCNT3, GCNT4, GDF15, GDF9, GDPD5, GFRA1, GGA2, GGA3
5. GGN, GLG1, GLIPR1L2, GLT8D1, GLYATL1, GLYATL1B, GNPTAB, GOLGA1, GOLGA2, GOLGA3, GOLGA4, GOLGA5, GOLGA8A, GOLGA8B, GOLGB1, GOLIM4, GOLM1, GOLM2, GOLPH3L, GOPC, GORASP1, GORASP2, GPR107, GPR108, GPSM1, GRK7, GSX1, GZMK, HBEGF, HEPN1, HGD, HHAT, HS6ST2, HSPB2, IGF2, IGF2R, IGFBP1, IGFBP7, IL17RD, INPP5E, IRX1, ITIH2, ITIH5, JAKMIP2, JAM3, KCNF1, KCNJ12, KCNJ18, KCT2, KDELR1
6. KIAA0319L, KIAA2013, LAMTOR1, LAPTM4B, LCK, LFNG, LGI4, LHFPL4, LMAN2, LRBA, LRIG2, LRP2BP, LRRC27, LRRC4, LRRC43, LRRC63, LRRC8C, LRRTM1, LTBR, LY75, MAL, MALRD1, MAN1A1, MAN1A2, MAN2A1, MANEA, MANEAL, MARCO, MASP2, MBOAT4, MCTP1, METTL26, MFAP3, MGAT2, MGAT4A, MINAR1, MKRN2OS, MMP11, MPIG6B, MPZL3, MS4A3, MYLK4, MZB1, NAPRT, NBAS, NBEA, NECAB3, NETO1, NETO2, NHLH1
7. NIPA2, NIPAL1, NKAPL, NLRP5, NLRP7, NMB, NNMT, NOVA2, NPTX1, NPY, NRTN, NSG2, NSUN6, NTF4, NUCB1, NUCB2, NUDT7, NYNRIN, OAZ2, OCEL1, ODC1, OGFRL1, OSBP, OSBPL9, P3H2, PANK3, PCDH10, PCED1B, PCSK5, PDE4DIP, PDE8A, PDGFA, PEX6, PGPEP1, PHACTR2, PHKB, PI4KB, PIK3R2, PIP4K2A, PKMYT1, PLA2G3, PLCXD3, PLEKHA3, PLEKHA8, PLEKHH3, PLPP3, PLPPR3, PODXL2, POF1B, POMT1
8. POSTN, PPP1R15B, PPP2R3A, PRAM1, PRICKLE2, PROSER3, PRR36, PRRG4, PSEN1, PTCH1, PTPRF, QNG1, QPCTL, QSOX1, QSOX2, RAB1B, RAB6A, RAB6B, RAB6C, RAB6D, RARRES1, RASGEF1A, RASGRF1, RBP2, RBP5, REDIC1, RELN, RER1, RFK, RGS18, RHBDD2, RINT1, RIPOR1, RNF121, RNF125, RNF157, RNF212B, RNF24, RNPEP, RPL12, RPUSD1, RYK, S1PR2, SCARF1, SCG2, SCLY, SCN4A, SCPEP1, SDC4, SDF4
9. SEC16A, SEC22A, SEC22C, SERPINE2, SERPINF2, SERTAD1, SGMS2, SGSM3, SH3BP2, SIGLEC11, SLC16A13, SLC17A1, SLC18B1, SLC24A3, SLC30A5, SLC30A6, SLC30A7, SLC35A2, SLC35A5, SLC35C1, SLC35C2, SLC35D2, SLC35E1, SLC35F2, SLC35F3, SLC38A10, SLC6A16, SLC6A9, SLPI, SMCO1, SMIM7, SNAPIN, SNX29, SOSTDC1, SPAG11A, SPAG11B, SPATA25, SPEM1, SPEM2, SPINT2, SPP1, SPRY4, SRGN, ST6GALNAC1, ST6GALNAC4, ST8SIA2, ST8SIA3, ST8SIA4, STMN3, STMN4
10. STX5, STX6, SULT1B1, SYAP1, SYNGR2, SYNGR3, SYNGR4, SYT15, SYT15B, TANGO6, TBC1D22A, TBC1D23, TEDC1, TEX26, TFR2, TGFB1, TGOLN2, THAP2, TJAP1, TLR5, TM9SF1, TMBIM4, TMC8, TMED10, TMED3, TMEM115, TMEM123, TMEM130, TMEM165, TMEM168, TMEM176B, TMEM184B, TMEM241, TMEM37, TMEM53, TMEM80, TMEM87A, TMF1, TMPRSS11E, TNFRSF11B, TNFRSF17, TNFRSF19, TNFSF9, TPST1, TRAF3IP2, TREM1, TRIM55, TRIP11, TSHZ2, TSPAN31
11. TTR, TVP23B, TVP23C, TXNDC15, USO1, USP32, USP8, VAMP4, VPS54, VWA5B2, WDR44, WDR45B, WIPI1, WNT10B, WWC1, WWOX, XKR8, YIPF1, YIPF3, YIPF4, ZBBX, ZBED5, ZCWPW1, ZDHHC11, ZDHHC11B, ZDHHC17, ZDHHC3, ZDHHC7, ZFAND4, ZFPL1, ZNF208, ZNF287, ZNF461, ZNF564, ZNF682, ZNRF3